MNXR118030: reaction in the MetaNetX namespace

Reaction: indole-3-pyruvate imine dimer = CO2 + NH4(+) + protodeoxyviolaceinate
Mass and charge balanced.
Compounds:
- indole-3-pyruvate imine dimer (MNXM1100949; chebi:133928), C22H18N4O4, charge 0, SMILES [NH2+]=C(C(=O)[O-])C(C1=CNC2=CC=CC=C21)C(C(=[NH2+])C(=O)[O-])C1=CNC2=C1C=CC=C2
- CO2 (MNXM13; chebi:16526), CO2, charge 0, SMILES O=C=O
- NH4(+) (MNXM729302; chebi:28938), H4N, charge 1, SMILES [H][N+]([H])([H])[H]
- protodeoxyviolaceinate (MNXM97268; chebi:90907), C21H14N3O2, charge -1, SMILES O=C([O-])C1=C(C2=CNC3=C2C=CC=C3)C=C(C2=CNC3=C2C=CC=C3)N1

The same reaction in each source database:
- MetaCyc RXN-13340: N-[2-(carboxylatoamino)-1,2-bis(1H-indol-3-yl)ethyl]carbamate + 2 H+ => protodeoxyviolaceinate + ammonium + CO2
- ModelSEED rxn46259: N-[2-(carboxylatoamino)-1,2-bis(1H-indol-3-yl)ethyl]carbamate = CO2 + NH3 + protodeoxyviolaceinate
